2-Hydroxymethylanthraquinone
KEGG compound C10354
Also called: Anthraquinone-2-methanol

[Properties]
- Formula: C15H10O3
- Exact mass: 238.0630
- Mol weight: 238.24

[Classification]
- Lipids > PK  Polyketides > PK13 Aromatic polyketides > PK1304 Anthracenes and phenanthrenes
- Phytochemical compounds > Polyketides > Anthraquinones > Anthraquinone type

[Cross-references]
- CAS: 17241-59-7
- PubChem: 12540
- KNApSAcK: C00002828
- NIKKAJI: J208.594A
